# cytosol (part 1 of 4)
Organism: Homo sapiens
Source: ComPPI, location

Members (14595):
2, A0A024QZ42, A0A024QZP7, A0A024QZX5, A0A024R3B9, A0A024R3M2, A0A024R4E5, A0A024R7E8, A0A024R7W5, A0A075B6E9, A0A075B6F3, A0A075B6T1, A0A075B6T9, A0A075B7B4, A0A075B7B5, A0A087WSW7, A0A087WT04, A0A087WT20, A0A087WT27, A0A087WT42, A0A087WT44, A0A087WT92, A0A087WTU3, A0A087WU05, A0A087WUD2, A0A087WUH1, A0A087WUH9, A0A087WUI6, A0A087WUN5, A0A087WUS1, A0A087WV04, A0A087WV24, A0A087WV25, A0A087WV46, A0A087WVC4, A0A087WVK1, A0A087WVP4, A0A087WVQ6, A0A087WVX3, A0A087WW00, A0A087WW40, A0A087WWB9, A0A087WWD4, A0A087WWE7, A0A087WWI0, A0A087WWM0, A0A087WWR3, A0A087WWU8, A0A087WWW8, A0A087WX19
A0A087WX34, A0A087WX45, A0A087WX59, A0A087WX60, A0A087WX61, A0A087WXA3, A0A087WXB0, A0A087WXD1, A0A087WXK4, A0A087WXL6, A0A087WXP3, A0A087WY31, A0A087WY55, A0A087WY96, A0A087WYB4, A0A087WYF4, A0A087WYF6, A0A087WYG2, A0A087WYI0, A0A087WYM1, A0A087WYM5, A0A087WYP9, A0A087WYR3, A0A087WYR5, A0A087WYS5, A0A087WYT3, A0A087WYV6, A0A087WZ06, A0A087WZ11, A0A087WZ38, A0A087WZ40, A0A087WZ51, A0A087WZ70, A0A087WZ97, A0A087WZB5, A0A087WZE9, A0A087WZJ2, A0A087WZK6, A0A087WZT7, A0A087WZU1, A0A087WZV0, A0A087X090, A0A087X0B7, A0A087X0D9, A0A087X0H5, A0A087X0K2, A0A087X0N2, A0A087X0W8, A0A087X0W9, A0A087X162
A0A087X1B1, A0A087X1K9, A0A087X1N8, A0A087X1P4, A0A087X1R1, A0A087X1S7, A0A087X1U5, A0A087X1X9, A0A087X282, A0A087X295, A0A087X296, A0A087X2A7, A0A087X2B0, A0A087X2B4, A0A087X2C2, A0A087X2I1, A0A087X2I4, A0A096LNS2, A0A096LP39, A0A096LP62, A0A0A0MQR4, A0A0A0MQS0, A0A0A0MQS1, A0A0A0MQS7, A0A0A0MQT0, A0A0A0MQU4, A0A0A0MQU6, A0A0A0MQV3, A0A0A0MQW3, A0A0A0MQX8, A0A0A0MQY7, A0A0A0MQY9, A0A0A0MQZ8, A0A0A0MR03, A0A0A0MR07, A0A0A0MR33, A0A0A0MR47, A0A0A0MR50, A0A0A0MR87, A0A0A0MR98, A0A0A0MRA5, A0A0A0MRA8, A0A0A0MRB5, A0A0A0MRC0, A0A0A0MRC1, A0A0A0MRE5, A0A0A0MRF5, A0A0A0MRG2, A0A0A0MRG9, A0A0A0MRH8
A0A0A0MRI2, A0A0A0MRK5, A0A0A0MRL7, A0A0A0MRM2, A0A0A0MRM8, A0A0A0MRN4, A0A0A0MRN9, A0A0A0MRP6, A0A0A0MRQ0, A0A0A0MRR5, A0A0A0MRS8, A0A0A0MRT5, A0A0A0MRT6, A0A0A0MRT8, A0A0A0MRU0, A0A0A0MRU4, A0A0A0MRV4, A0A0A0MRV7, A0A0A0MRX1, A0A0A0MRY0, A0A0A0MRZ1, A0A0A0MRZ4, A0A0A0MS43, A0A0A0MS45, A0A0A0MS51, A0A0A0MS58, A0A0A0MS75, A0A0A0MSA7, A0A0A0MSA9, A0A0A0MSE8, A0A0A0MSI3, A0A0A0MSI9, A0A0A0MSM0, A0A0A0MSS3, A0A0A0MSS8, A0A0A0MSV9, A0A0A0MT01, A0A0A0MT32, A0A0A0MT35, A0A0A0MTC1, A0A0A0MTC7, A0A0A0MTE2, A0A0A0MTQ4, A0A0A0MTR5, A0A0A0MTR7, A0A0A0MTS4, A0A0A0MTT2, A0A0A6YYA0, A0A0A6YYH1, A0A0A6YYI9
A0A0A6YYJ5, A0A0B4J1R7, A0A0B4J1R9, A0A0B4J1S3, A0A0B4J1V8, A0A0B4J1V9, A0A0B4J1W3, A0A0B4J1Y0, A0A0B4J233, A0A0B4J294, A0A0B4J2C2, A0A0B4J2C3, A0A0C3SFZ9, A0A0C4DFL8, A0A0C4DFM0, A0A0C4DFM4, A0A0C4DFN2, A0A0C4DFP1, A0A0C4DFP5, A0A0C4DFS6, A0A0C4DFT3, A0A0C4DFV9, A0A0C4DFW2, A0A0C4DFW7, A0A0C4DFW9, A0A0C4DFX9, A0A0C4DFZ2, A0A0C4DG17, A0A0C4DG33, A0A0C4DG41, A0A0C4DG42, A0A0C4DG49, A0A0C4DG91, A0A0C4DG95, A0A0C4DG97, A0A0C4DGA2, A0A0C4DGB1, A0A0C4DGE8, A0A0C4DGH0, A0A0C4DGH8, A0A0C4DGJ4, A0A0C4DGL8, A0A0C4DGM4, A0A0C4DGM5, A0A0C4DGN4, A0A0C4DGP0, A0A0C4DGQ5, A0A0C4DGQ7, A0A0C4DGQ8, A0A0C4DGT3
A0A0C4DGU2, A0A0C4DGU8, A0A0C4DGV0, A0A0C4DGW0, A0A0C4DGX8, A0A0C4DGX9, A0A0C4DGY2, A0A0C4DH07, A0A0C4DH16, A0A0C4DH20, A0A0C4DH65, A0A0C4DH75, A0A0D2X7Z3, A0A0D9SEJ5, A0A0D9SF54, A0A0D9SFD0, A0A0D9SFF0, A0A0D9SFQ2, A0A0D9SG71, A0A0D9SG88, A0A0D9SGF6, A0A0D9SGI5, A0A0D9SGJ6, A0A0G2JH29, A0A0G2JH32, A0A0J9YW04, A0A0J9YXN7, A0A0J9YYF7, A0A0R4J2E4, A0A0R4J2E6, A0A0R4J2F2, A0A0R4J2G5, A0A0S2Z4Q7, A0A0U1RQW6, A0A0U1RQX7, A0A0U1RRB6, A0A0U1RRH1, A0A1B0GTC5, A0A1B0GTF3, A0A1B0GTX1, A0A1B0GTZ1, A0A1B0GU38, A0A1B0GUI1, A0A1B0GV05, A0A1B0GV11, A0A1B0GVB8, A0A1B0GVD3, A0A1B0GVR6, A0A1B0GVV3, A0A1B0GVW8
A0A1B0GW05, A0A1B0GW91, A0A1B0GWD1, A0A1B0GWD5, A0A1B0GWJ0, A0A1C7CYX9, A0A1C7CYY6, A0A1W2PPG2, A0A1W2PPJ9, A0A1W2PPR7, A0A1W2PQA9, A0A1W2PQE8, A0A1W2PQF1, A0A1W2PQS6, A0A1W2PQW2, A0A1W2PR00, A0A1W2PR45, A0A1W2PR85, A0A1W2PS04, A0A1X7SBR1, A0A1X7SBR3, A0A286YEW8, A0A286YF65, A0A286YF72, A0A286YF73, A0A286YFF1, A0A286YFI8, A0A286YFM2, A0A2P0CTB1, A0A2P0CTH9, A0A2Q3DQE3, A0A2R8Y4H2, A0A2R8Y4I8, A0A2R8Y4L9, A0A2R8Y566, A0A2R8Y5G2, A0A2R8Y5J3, A0A2R8Y5P7, A0A2R8Y5R1, A0A2R8Y5S3, A0A2R8Y5V9, A0A2R8Y5X2, A0A2R8Y5Z6, A0A2R8Y6B6, A0A2R8Y6D0, A0A2R8Y6F8, A0A2R8Y6I1, A0A2R8Y6I6, A0A2R8Y6P0, A0A2R8Y6S3
A0A2R8Y6W5, A0A2R8Y760, A0A2R8Y7C3, A0A2R8Y7T2, A0A2R8Y7V2, A0A2R8Y7W8, A0A2R8Y7Y3, A0A2R8Y7Z4, A0A2R8Y849, A0A2R8Y8A7, A0A2R8Y8E0, A0A2R8YD12, A0A2R8YD85, A0A2R8YDJ8, A0A2R8YDN7, A0A2R8YDT5, A0A2R8YDU7, A0A2R8YE10, A0A2R8YE23, A0A2R8YE77, A0A2R8YEU8, A0A2R8YF72, A0A2R8YFH5, A0A2R8YFP9, A0A2R8YFS5, A0A2R8YFX5, A0A2R8YGQ3, A0A2R8YH84, A0A2R8YHG5, A0A5E8, A0AVP6, A0JLS3, A0JLT9, A0M8W9, A0MNN4, A0N071, A0PJ49, A0PJ54, A0PJA6, A0PJJ0, A0PJJ7, A0PJK8, A0S0A6, A1A4E9, A1A4F3, A1A4Z1, A1A5C9, A1BG, A1CF, A1L1C6
A1L484, A1L4K2, A1YLA1, A1YLA2, A2A2Q9, A2A2V4, A2A369, A2A393, A2A3R5, A2ABH1, A2BDD9, A2BDE7, A2BDK6, A2I2P0, A2RQD9, A2RRE0, A2RU56, A2RU80, A2RU94, A2RUF7, A2RUM7, A2TDB8, A2TDC0, A2VCK8, A2VDJ1, A3EZ84, A3KFJ0, A3R0T8, A3RJH1, A4D0R1, A4D0R5, A4D0T1, A4D0U1, A4D0U5, A4D0V4, A4D0W0, A4D0Z4, A4D1A1, A4D1I7, A4D1L5, A4D1N4, A4D1X5, A4D1Z1, A4D210, A4D2D6, A4D2F2, A4D2P1, A4D7V5, A4FU51, A4FU71
A4FU77, A4FVA8, A4FVC0, A4GALT, A4PIV8, A4PIW0, A4QPA9, A4Z6T7, A4ZI32, A5CKE2, A5D6Y3, A5D8W4, A5D8Z4, A5JSJ9, A5PLL3, A6NDF3, A6NEM2, A6NER6, A6NF31, A6NFQ9, A6NFV8, A6NG10, A6NGQ3, A6NGT6, A6NGW1, A6NHU9, A6NIZ0, A6NJH9, A6NKE1, A6NMQ1, A6PW57, A6XMV9, A8DPD7, A8K0C1, A8K1M9, A8K340, A8K7B7, A8K7Q2, A8K9T9, A8MRB1, A8MST6, A8MTV0, A8MU33, A8MU58, A8MUD9, A8MUM1, A8MUP8, A8MVZ6, A8MWQ5, A8MX94
A8MYJ1, A8MYS5, A8MZB2, A8MZF9, A9Z1W8, A9Z1X7, AAAS, AACS, AADAC, AADAT, AAGAB, AAK1, AAMDC, AAMP, AANAT, AAR2, AARD, AARS1, AARS2, AARSD1, AASDH, AASDHPPT, AASS, AATF, AATK, ABAT, ABCA1, ABCA10, ABCA12, ABCA13, ABCA2, ABCA3, ABCA4, ABCA5, ABCA6, ABCA7, ABCA9, ABCB1, ABCB4, ABCB6, ABCB7, ABCB9, ABCC10, ABCC4, ABCC8, ABCC9, ABCD1, ABCD2, ABCD3, ABCD4
ABCE1, ABCF1, ABCF2, ABCF3, ABCG1, ABCG8, ABHD10, ABHD12B, ABHD14A, ABHD14B, ABHD15, ABHD17A, ABHD17B, ABHD2, ABHD3, ABHD4, ABHD5, ABHD6, ABHD8, ABI1, ABI2, ABI3, ABI3BP, ABITRAM, ABL1, ABL2, ABLIM1, ABLIM2, ABLIM3, ABO, ABR, ABRA, ABRACL, ABRAXAS2, ABT1, ABTB1, ABTB2, ABTB3, ACAA1, ACACA, ACACB, ACAD10, ACAD11, ACADL, ACADM, ACADS, ACADSB, ACADVL, ACAP1, ACAP2
ACAP3, ACAT2, ACBD3, ACBD4, ACBD5, ACBD6, ACBD7, ACCS, ACD, ACE, ACHE, ACIN1, ACKR2, ACKR3, ACKR4, ACLY, ACMSD, ACO1, ACOT1, ACOT11, ACOT12, ACOT13, ACOT2, ACOT4, ACOT6, ACOT7, ACOT8, ACOT9, ACOX1, ACOX2, ACOX3, ACOXL, ACP1, ACP2, ACP3, ACP5, ACP6, ACP7, ACRBP, ACSBG1, ACSBG2, ACSF2, ACSF3, ACSL1, ACSL3, ACSL4, ACSL5, ACSL6, ACSM1, ACSM3
ACSM5, ACSS2, ACTA1, ACTA2, ACTB, ACTBL2, ACTC1, ACTG1, ACTG2, ACTL6A, ACTL7A, ACTL7B, ACTL8, ACTMAP, ACTN1, ACTN2, ACTN3, ACTN4, ACTR10, ACTR1A, ACTR1B, ACTR2, ACTR3, ACTR3B, ACTR3C, ACTR5, ACTR6, ACTR8, ACTRT1, ACVR1, ACVR1B, ACVR2A, ACVR2B, ACVRL1, ACY1, ACYP1, ACYP2, ADA, ADA2, ADAM10, ADAM15, ADAM17, ADAM19, ADAM32, ADAM33, ADAM8, ADAM9, ADAMTS13, ADAMTS2, ADAMTS3
ADAMTS7, ADAMTS9, ADAMTSL1, ADAMTSL2, ADAMTSL3, ADAMTSL4, ADAP1, ADAP2, ADAR, ADARB1, ADAT2, ADAT3, ADCK5, ADCY1, ADCY10, ADCY2, ADCY3, ADCY4, ADCY5, ADCY6, ADCY7, ADCY8, ADCY9, ADCYAP1R1, ADD1, ADD2, ADD3, ADGRA2, ADGRA3, ADGRB1, ADGRB2, ADGRD1, ADGRE5, ADGRG5, ADGRV1, ADH1A, ADH1B, ADH1C, ADH4, ADH5, ADH6, ADH7, ADHFE1, ADI1, ADIRF, ADISSP, ADK, ADM, ADNP2, ADO
ADPGK, ADPRH, ADRA1A, ADRA1B, ADRA2A, ADRA2C, ADRM1, ADSL, ADSS1, ADSS2, ADTRP, AEBP1, AEBP2, AFAP1, AFAP1L2, AFDN, AFF3, AFG1L, AFG2A, AFG2B, AFMID, AFTPH, AGA, AGAP1, AGAP11, AGAP2, AGAP3, AGAP7P, AGBL2, AGBL5, AGER, AGFG1, AGFG2, AGGF1, AGK, AGL, AGO1, AGO2, AGO3, AGO4, AGPAT2, AGPAT4, AGPS, AGR2, AGR3, AGRN, AGT, AGTPBP1, AGTRAP, AGXT
AHCTF1, AHCY, AHCYL1, AHCYL2, AHDC1, AHI1, AHNAK, AHNAK2, AHR, AHRR, AHSA1, AHSA2P, AHSG, AHSP, AICDA, AIDA, AIF1, AIF1L, AIFM1, AIFM2, AIFM3, AIG1, AIM2, AIMP1, AIMP2, AIP, AIPL1, AIRE, AIRIM, AJUBA, AK1, AK2, AK5, AK6, AK7, AK8, AK9, AKAIN1, AKAP10, AKAP11, AKAP12, AKAP13, AKAP14, AKAP17A, AKAP3, AKAP4, AKAP5, AKAP6, AKAP7, AKAP8L
AKAP9, AKIP1, AKNA, AKNAD1, AKR1A1, AKR1B1, AKR1B10, AKR1B15, AKR1C1, AKR1C2, AKR1C3, AKR1C4, AKR1D1, AKR7A2, AKR7A3, AKR7L, AKT1, AKT1S1, AKT2, AKT3, AKTIP, ALAD, ALAS1, ALB, ALDH16A1, ALDH18A1, ALDH1A1, ALDH1A2, ALDH1A3, ALDH1B1, ALDH1L1, ALDH1L2, ALDH3A1, ALDH3A2, ALDH3B1, ALDH7A1, ALDH8A1, ALDH9A1, ALDOA, ALDOB, ALDOC, ALG13, ALG2, ALG3, ALG5, ALKBH1, ALKBH2, ALKBH3, ALKBH4, ALKBH5
ALKBH8, ALLC, ALMS1, ALOX12, ALOX12B, ALOX15, ALOX15B, ALOX5, ALOXE3, ALPK1, ALPK3, ALPL, ALS2, ALS2CL, AMACR, AMBRA1, AMD1, AMDHD1, AMDHD2, AMER1, AMER3, AMFR, AMH, AMIGO1, AMIGO2, AMMECR1, AMMECR1L, AMN, AMOT, AMOTL1, AMOTL2, AMPD1, AMPD2, AMPD3, AMPH, AMY2B, AMZ2, ANAPC1, ANAPC10, ANAPC11, ANAPC13, ANAPC15, ANAPC16, ANAPC2, ANAPC4, ANAPC5, ANAPC7, ANG, ANGEL1, ANGEL2
ANGPTL4, ANGPTL6, ANK1, ANK2, ANK3, ANKAR, ANKDD1A, ANKEF1, ANKFY1, ANKH, ANKHD1, ANKIB1, ANKK1, ANKMY1, ANKMY2, ANKRA2, ANKRD1, ANKRD10, ANKRD11, ANKRD12, ANKRD13A, ANKRD13B, ANKRD13C, ANKRD13C-DT, ANKRD13D, ANKRD17, ANKRD18A, ANKRD2, ANKRD20A1, ANKRD20A12P, ANKRD22, ANKRD23, ANKRD24, ANKRD26, ANKRD26P1, ANKRD27, ANKRD28, ANKRD29, ANKRD30A, ANKRD30B, ANKRD34A, ANKRD35, ANKRD36B, ANKRD36BP1, ANKRD37, ANKRD39, ANKRD40, ANKRD42, ANKRD44, ANKRD45
ANKRD46, ANKRD49, ANKRD50, ANKRD52, ANKRD53, ANKRD54, ANKRD55, ANKRD6, ANKRD7, ANKRD9, ANKS1A, ANKS1B, ANKS3, ANKS4B, ANKS6, ANKZF1, ANLN, ANO10, ANO5, ANO6, ANP32A, ANP32B, ANP32CP, ANP32E, ANPEP, ANTKMT, ANXA1, ANXA10, ANXA11, ANXA13, ANXA2, ANXA2R, ANXA3, ANXA4, ANXA5, ANXA6, ANXA7, ANXA8, ANXA8L1, ANXA9, AOAH, AOC1, AOC3, AOPEP, AOX1, AP1AR, AP1B1, AP1G1, AP1G2, AP1M1
AP1M2, AP1S1, AP1S2, AP1S3, AP2A1, AP2A2, AP2B1, AP2M1, AP2S1, AP3B1, AP3B2, AP3D1, AP3M2, AP3S1, AP3S2, AP4B1, AP4E1, AP4M1, AP4S1, AP5B1, AP5M1, AP5S1, AP5Z1, APAF1, APBA1, APBA2, APBA3, APBB1, APBB1IP, APBB2, APBB3, APC, APC2, APCDD1, APCDD1L, APEH, APEX1, APEX2, API5, APIP, APLF, APLP1, APLP2, APOA1, APOA2, APOA4, APOB, APOBEC1, APOBEC2, APOBEC3A
APOBEC3B, APOBEC3C, APOBEC3F, APOBEC3G, APOBEC3H, APOC4, APOD, APOE, APOL1, APOL2, APOL3, APOL4, APOL5, APOL6, APOLD1, APOO, APP, APPBP2, APPL1, APPL2, APRT, AQP1, AQP11, AQP2, AQP3, AQP4, AQP8, AQP9, AQR, AR, ARAF, ARAP1, ARAP2, ARAP3, ARB2A, ARC, ARCN1, AREL1, ARF1, ARF3, ARF4, ARF5, ARF6, ARFGAP1, ARFGAP2, ARFGAP3, ARFGEF1, ARFGEF2, ARFGEF3, ARFIP1
ARFIP2, ARG1, ARGLU1, ARHGAP1, ARHGAP10, ARHGAP11A, ARHGAP12, ARHGAP15, ARHGAP17, ARHGAP18, ARHGAP19, ARHGAP20, ARHGAP21, ARHGAP22, ARHGAP23, ARHGAP24, ARHGAP25, ARHGAP26, ARHGAP27, ARHGAP28, ARHGAP29, ARHGAP31, ARHGAP32, ARHGAP33, ARHGAP35, ARHGAP36, ARHGAP39, ARHGAP4, ARHGAP42, ARHGAP44, ARHGAP45, ARHGAP5, ARHGAP6, ARHGAP8, ARHGAP9, ARHGDIA, ARHGDIB, ARHGDIG, ARHGEF1, ARHGEF10, ARHGEF10L, ARHGEF11, ARHGEF12, ARHGEF15, ARHGEF16, ARHGEF17, ARHGEF18, ARHGEF19, ARHGEF2, ARHGEF25
ARHGEF26, ARHGEF28, ARHGEF3, ARHGEF33, ARHGEF35, ARHGEF37, ARHGEF38, ARHGEF39, ARHGEF4, ARHGEF40, ARHGEF5, ARHGEF6, ARHGEF7, ARHGEF9, ARID1B, ARID3A, ARID4A, ARID4B, ARID5B, ARIH1, ARIH2, ARK2C, ARK2N, ARL1, ARL11, ARL13A, ARL13B, ARL14, ARL14EP, ARL15, ARL2, ARL2BP, ARL3, ARL4A, ARL4C, ARL4D, ARL6, ARL6IP1, ARL6IP4, ARL6IP5, ARL6IP6, ARL8A, ARL8B, ARMC1, ARMC10, ARMC2, ARMC5, ARMC6, ARMC7, ARMC8
ARMC9, ARMCX1, ARMCX3, ARMCX4, ARMCX5, ARMH1, ARMH3, ARMT1, ARPC1A, ARPC1B, ARPC2, ARPC3, ARPC4, ARPC5, ARPC5L, ARPIN, ARPP19, ARPP21, ARR3, ARRB1, ARRB2, ARRDC1, ARRDC1-AS1, ARRDC2, ARRDC4, ARSA, ARSB, ARSF, ARSG, ARSI, ARSJ, ARSK, ARSL, ARV1, ARVCF, AS3MT, ASAH1, ASAP1, ASAP2, ASAP3, ASB1, ASB10, ASB11, ASB12, ASB13, ASB14, ASB15, ASB16, ASB16-AS1, ASB17
ASB18, ASB2, ASB3, ASB4, ASB5, ASB6, ASB7, ASB8, ASB9, ASCC1, ASCC2, ASCC3, ASCL2, ASF1A, ASF1B, ASGR1, ASGR2, ASIC3, ASIP, ASL, ASMTL, ASNS, ASNSD1, ASPA, ASPDH, ASPG, ASPH, ASPM, ASPRV1, ASPSCR1, ASRGL1, ASS1, ASTE1, ASTL, ASTN1, ASTN2, ASXL1, ASXL2, ASZ1, ATAD2, ATAD2B, ATAD3A, ATAD3B, ATAD3C, ATAD5, ATAT1, ATCAY, ATE1, ATF2, ATF4
ATF5, ATF6, ATF6B, ATF7, ATF7IP, ATG10, ATG101, ATG12, ATG13, ATG14, ATG16L1, ATG16L2, ATG2A, ATG2B, ATG3, ATG4A, ATG4B, ATG4C, ATG4D, ATG5, ATG7, ATG9A, ATG9B, ATIC, ATM, ATMIN, ATN1, ATOH8, ATOSB, ATOX1, ATP11A, ATP11B, ATP13A1, ATP13A2, ATP13A3, ATP13A4, ATP1A2, ATP1A3, ATP23, ATP2A1, ATP2A2, ATP2A3, ATP2B1, ATP2B2, ATP2B3, ATP2B4, ATP5F1A, ATP5F1B, ATP5F1C, ATP5F1D
ATP5F1E, ATP5MC1, ATP5MC2, ATP5MC3, ATP5MG, ATP5PB, ATP5PF, ATP5PO, ATP6AP1, ATP6V0A1, ATP6V0A2, ATP6V0A4, ATP6V0B, ATP6V0C, ATP6V0D1, ATP6V0D2, ATP6V0E2, ATP6V1A, ATP6V1B1, ATP6V1B2, ATP6V1C1, ATP6V1C2, ATP6V1D, ATP6V1E1, ATP6V1E2, ATP6V1F, ATP6V1G1, ATP6V1G2, ATP6V1G3, ATP6V1H, ATP7A, ATP7B, ATP8A1, ATP8B4, ATP9A, ATP9B, ATPAF2, ATPSCKMT, ATRAID, ATRN, ATRX, ATXN1, ATXN10, ATXN2, ATXN2L, ATXN3, ATXN3L, ATXN7, ATXN7L1, ATXN7L2
ATXN7L3B, AUNIP, AUP1, AURKA, AURKAIP1, AURKB, AURKC, AUTS2, AVEN, AVIL, AVL9, AXDND1, AXIN1, AXIN2, AZI2, AZIN1, AZIN2, AZU1, B0QY83, B0QY95, B0QYH2, B0QYI1, B0QYP2, B0QZ18, B0QZ35, B0V023, B0YJ53, B1AHQ6, B1AHQ7, B1AHQ8, B1AJU2, B1AK85, B1AK88, B1AKR1, B1AKZ5, B1AL69, B1ALA9, B1ALD3, B1ALF6, B1ALG1, B1ALP6, B1AM27, B1AMR3, B1AMS2, B1AMU0, B1ANR0, B1APF9, B1APG3, B1APY9, B1AQP5
B1AXG1, B1B0D4, B1B154, B2M, B2R657, B3GALNT1, B3GALNT2, B3GALT5-AS1, B3GAT1, B3GAT3, B3GNT2, B3GNT5, B3GNTL1, B3KN98, B3KNS5, B3KNS7, B3KP96, B3KPE6, B3KPP5, B3KQ30, B3KQV6, B3KS98, B3KSM0, B3KT21, B3KT41, B3KT64, B3KTI0, B3KUB4, B3KUV5, B3KVK8, B3KVL5, B3KW44, B3KWA8, B3KWG5, B3KWH4, B3KX11, B3KY43, B4DDD8, B4DDF4, B4DDH2, B4DDN1, B4DDX3, B4DEI9, B4DEY6, B4DF87, B4DF95, B4DFP7, B4DG22, B4DG57, B4DGD8
B4DGW9, B4DGY6, B4DHE8, B4DHN5, B4DHQ6, B4DIB9, B4DIG0, B4DJ07, B4DJW4, B4DK69, B4DK77, B4DKY1, B4DL54, B4DLD3, B4DLN5, B4DLR8, B4DMI0, B4DMN2, B4DN26, B4DNC9, B4DNG0, B4DNK4, B4DNT1, B4DP31, B4DP64, B4DPS1, B4DPY1, B4DQ75, B4DR80, B4DT06, B4DTF9, B4DUD2, B4DUJ5, B4DUT8, B4DVJ6, B4DVL7, B4DW98, B4DXD0, B4DXS2, B4DXZ6, B4DY08, B4DY26, B4DYM4, B4DYP1, B4DZ84, B4DZ85, B4DZ96, B4E0T2, B4E107, B4E128
B4E1C5, B4E1Q4, B4E258, B4E3T4, B4GALNT4, B4GALT2, B4GALT3, B4GALT7, B4GAT1, B5MBY4, B5MBZ0, B5MC21, B5MCE7, B5MCT9, B5MCW2, B5MCX7, B5MCY9, B5MCZ6, B5MD87, B5MDE0, B5MDQ0, B5MDW0, B5ME60, B5ME97, B6ZDM2, B7WPD9, B7WPH3, B7WPL0, B7WPL9, B7Z1P2, B7Z1U7, B7Z212, B7Z2K3, B7Z2R7, B7Z2T3, B7Z2T4, B7Z2U2, B7Z2X5, B7Z326, B7Z3H4, B7Z493, B7Z4D2, B7Z4K4, B7Z4W5, B7Z596, B7Z5N5, B7Z5P7, B7Z5R6, B7Z637, B7Z645
B7Z683, B7Z685, B7Z6P0, B7Z6Q0, B7Z7E1, B7Z836, B7Z879, B7Z8E5, B7Z9H7, B7ZAG0, B7ZAR1, B7ZAV2, B7ZAX5, B7ZB02, B7ZB17, B7ZBC8, B7ZBD5, B7ZBN5, B7ZC38, B7ZKJ8, B7ZKP5, B7ZLQ5, B7ZLQ8, B7ZM79, B7ZM87, B7ZVW6, B8ZZ45, B8ZZ50, B8ZZ87, B8ZZ99, B8ZZB7, B8ZZF2, B8ZZI5, B8ZZI7, B8ZZL3, B8ZZQ6, B8ZZQ8, B8ZZS4, B8ZZV9, B8ZZX2, B8ZZX6, B8ZZZ7, B9A015, B9A023, B9A071, B9D1, B9D2, BAALC, BAAT, BABAM1
BABAM2, BACC1, BACE1, BACE2, BACH1, BACH2, BAD, BAG1, BAG2, BAG3, BAG4, BAG5, BAG6, BAHCC1, BAHD1, BAIAP2, BAIAP2L1, BAIAP3, BAMBI, BANF1, BANK1, BAP1, BARD1, BARX1, BARX2, BASP1, BATF, BAX, BAZ2A, BAZ2B, BBC3, BBIP1, BBLN, BBOF1, BBOX1, BBS1, BBS12, BBS2, BBS4, BBS5, BBS7, BBS9, BBX, BCAP29, BCAP31, BCAR1, BCAR3, BCAS1, BCAS2, BCAS3
BCAS4, BCAT1, BCAT2, BCCIP, BCDIN3D, BCE1, BCL10, BCL11A, BCL2, BCL2A1, BCL2L1, BCL2L10, BCL2L11, BCL2L12, BCL2L14, BCL2L2, BCL3, BCL6B, BCL7A, BCL7B, BCL7C, BCLAF1, BCO1, BCORL1, BCR, BCS1L, BDH2, BDNF, BDP1, BECN1, BECN2, BEGAIN, BEND4, BEND5, BEND7, BET1, BEX1, BEX2, BEX3, BEX4, BEX5, BFSP1, BFSP2, BGLAP, BGN, BHLHA9, BHMT, BHMT2, BICD1, BICD2
BICDL1, BICDL2, BICRAL, BID, BIK, BIN1, BIN2, BIN3, BIRC2, BIRC3, BIRC5, BIRC6, BIRC7, BIRC8, BIVM, BLID, BLK, BLM, BLMH, BLNK, BLOC1S1, BLOC1S2, BLOC1S3, BLOC1S4, BLOC1S5, BLOC1S6, BLTP1, BLTP2, BLTP3A, BLTP3B, BLVRA, BLVRB, BLZF1, BMAL1, BMERB1, BMF, BMI1, BMP10, BMP2, BMP2K, BMP5, BMP7, BMPR1A, BMS1, BMX, BNC1, BNIP1, BNIP2, BNIP3, BNIPL
BOD1, BOD1L1, BOK, BOLA2, BOLL, BOP1, BORCS5, BORCS6, BORCS7, BORCS8, BPGM, BPIFB2, BPIFB3, BPNT1, BPNT2, BRAF, BRAP, BRAT1, BRCA1, BRCA2, BRCC3, BRD10, BRD4, BRD7, BRD9, BRF1, BRICD5, BRINP1, BRINP2, BRINP3, BRIP1, BRK1, BRME1, BRMS1, BRMS1L, BROX, BRPF1, BRPF3, BRSK1, BRSK2, BRWD1, BRWD3, BSDC1, BSG, BSN, BSND, BSPRY, BST2, BTAF1, BTBD1
BTBD10, BTBD16, BTBD18, BTBD2, BTBD3, BTBD6, BTBD8, BTBD9, BTF3, BTF3L4, BTG1, BTG2, BTG3, BTK, BTRC, BUB1, BUB1B, BUD13, BUD23, BUD31, BYSL, BZW1, BZW2, C10orf120, C10orf62, C10orf90, C10orf95, C11orf16, C11orf54, C11orf68, C11orf71, C12orf50, C12orf57, C12orf76, C14orf119, C14orf93, C15orf39, C15orf40, C15orf61, C16orf46, C16orf54, C16orf74, C16orf89, C17orf50, C17orf75, C18orf32, C19orf25, C19orf44, C19orf47, C19orf73
C1D, C1GALT1, C1GALT1C1, C1QBP, C1QTNF1, C1QTNF2, C1QTNF6, C1QTNF7, C1QTNF8, C1RL, C1S, C1orf122, C1orf159, C1orf174, C1orf198, C1orf21, C1orf216, C1orf43, C1orf50, C1orf74, C1orf87, C1orf94, C20orf141, C20orf173, C20orf96, C22orf39, C2CD2L, C2CD3, C2CD4C, C2CD5, C2orf49, C2orf74, C3, C3orf20, C3orf33, C3orf38, C3orf70, C4A, C4AM86, C4B, C4BPA, C4P0D2, C4orf33, C4orf46, C5AR1, C5AR2, C5orf22, C5orf34, C6orf118, C6orf132
C6orf141, C6orf15, C6orf163, C6orf47, C6orf62, C6orf89, C7orf25, C8C3P2, C8orf34, C8orf48, C8orf74, C8orf76, C9, C9IYI1, C9IYN7, C9IZQ6, C9IZY8, C9J0A4, C9J0K6, C9J167, C9J1D1, C9J1X3, C9J2C0, C9J2H1, C9J4K5, C9J5P1, C9J6L6, C9J6P4, C9J7T9, C9J8P9, C9J8U2, C9J9C1, C9J9K3, C9J9W2, C9JA69, C9JBE7, C9JDE9, C9JE12, C9JE82, C9JEA7, C9JEH3, C9JES0, C9JEV6, C9JFE4, C9JFX4, C9JFZ1, C9JG97, C9JGI4, C9JI92, C9JIJ9
C9JIZ3, C9JJT2, C9JJZ8, C9JK69, C9JKL2, C9JKR3, C9JKX8, C9JME2, C9JMG5, C9JNW5, C9JP00, C9JQB1, C9JQY5, C9JR67, C9JVE2, C9JXB8, C9JYL6, C9JYM0, C9K080, C9K0J5, C9orf40, C9orf43, C9orf50, C9orf72, C9orf78, CA1, CA10, CA11, CA12, CA13, CA2, CA3, CA4, CA8, CA9, CAAP1, CAB39, CAB39L, CABCOCO1, CABIN1, CABLES1, CABP1, CABP2, CABP4, CABP5, CABS1, CABYR, CACHD1, CACNA1A, CACNA1C
CACNA1D, CACNA1E, CACNA1G, CACNA1H, CACNA1S, CACNA2D2, CACNB3, CACNG4, CACTIN, CACUL1, CACYBP, CAD, CADM3, CADPS, CADPS2, CAGE1, CALB1, CALB2, CALCOCO1, CALCOCO2, CALCRL, CALD1, CALM1, CALM2, CALM3, CALML3, CALML5, CALML6, CALN1, CALR, CALY, CAMK1, CAMK1D, CAMK1G, CAMK2A, CAMK2B, CAMK2D, CAMK2G, CAMK2N1, CAMK2N2, CAMK4, CAMKK1, CAMKK2, CAMKMT, CAMKV, CAMLG, CAMSAP1, CAMSAP2, CAMSAP3, CAMTA1
CAMTA2, CAND1, CAND2, CANT1, CAP1, CAP2, CAPG, CAPN1, CAPN10, CAPN11, CAPN13, CAPN15, CAPN2, CAPN3, CAPN5, CAPN6, CAPN7, CAPN8, CAPN9, CAPNS1, CAPNS2, CAPRIN1, CAPRIN2, CAPS, CAPSL, CAPZA1, CAPZA2, CAPZA3, CAPZB, CARD10, CARD11, CARD14, CARD16, CARD17P, CARD18, CARD6, CARD8, CARD9, CARF, CARHSP1, CARM1, CARMIL1, CARMIL2, CARNMT1, CARNS1, CARS1, CARS2, CASC3, CASK, CASKIN1
CASKIN2, CASP1, CASP10, CASP12, CASP14, CASP2, CASP3, CASP4, CASP5, CASP6, CASP7, CASP8, CASP8AP2, CASP9, CASQ1, CASQ2, CASS4, CAST, CASTOR1, CASTOR2, CASZ1, CAT, CATIP, CATSPERD, CATSPERG, CAV1, CAV2, CAV3, CAVIN1, CAVIN2, CAVIN3, CAVIN4, CBFB, CBL, CBLB, CBLC, CBLL1, CBLL2, CBR1, CBR3, CBR4, CBS, CBX1, CBX3, CBX5, CBX7, CBY1, CBY2, CC2D1A, CC2D1B
CC2D2A, CCAR1, CCAR2, CCBE1, CCDC102A, CCDC102B, CCDC106, CCDC110, CCDC112, CCDC116, CCDC117, CCDC12, CCDC120, CCDC121, CCDC122, CCDC124, CCDC125, CCDC13, CCDC136, CCDC137, CCDC138, CCDC14, CCDC141, CCDC144A, CCDC144NL, CCDC146, CCDC148, CCDC149, CCDC15, CCDC150, CCDC152, CCDC154, CCDC157, CCDC158, CCDC159, CCDC167, CCDC17, CCDC170, CCDC172, CCDC174, CCDC18, CCDC180, CCDC181, CCDC183, CCDC184, CCDC185, CCDC186, CCDC190, CCDC191, CCDC197
CCDC198, CCDC22, CCDC24, CCDC25, CCDC27, CCDC28A, CCDC28B, CCDC32, CCDC33, CCDC34, CCDC39, CCDC40, CCDC42, CCDC43, CCDC47, CCDC50, CCDC51, CCDC57, CCDC59, CCDC6, CCDC61, CCDC62, CCDC65, CCDC66, CCDC68, CCDC69, CCDC7, CCDC70, CCDC71L, CCDC73, CCDC77, CCDC78, CCDC8, CCDC82, CCDC83, CCDC85B, CCDC88A, CCDC88B, CCDC88C, CCDC89, CCDC9, CCDC91, CCDC92, CCDC93, CCDC97, CCDC9B, CCER1, CCHCR1, CCIN, CCL15
CCL2, CCL3, CCL5, CCM2, CCM2L, CCN3, CCN4, CCNA1, CCNA2, CCNB1, CCNB2, CCNB3, CCNC, CCND1, CCND2, CCND3, CCNDBP1, CCNE2, CCNF, CCNG2, CCNI2, CCNJL, CCNK, CCNL1, CCNL2, CCNO, CCNQ, CCNT2, CCNY, CCP110, CCPG1, CCR2, CCR7, CCS, CCSER2, CCT2, CCT3, CCT4, CCT5, CCT6A, CCT6B, CCT7, CCT8, CCZ1, CCZ1B, CD14, CD163, CD164, CD164L2, CD1D
CD200, CD207, CD209, CD24, CD247, CD274, CD276, CD2AP, CD2BP2, CD300E, CD302, CD320, CD34, CD36, CD4, CD40, CD44, CD47, CD48, CD59, CD63, CD68, CD74, CD79A, CD79B, CD81, CD82, CD83, CD86, CD9, CD93, CD96, CD99L2, CDADC1, CDAN1, CDC123, CDC14A, CDC14B, CDC16, CDC20, CDC20B, CDC23, CDC25A, CDC25B, CDC27, CDC34, CDC37, CDC37L1, CDC40, CDC42
CDC42BPA, CDC42BPB, CDC42BPG, CDC42EP1, CDC42EP2, CDC42EP3, CDC42EP4, CDC42EP5, CDC45, CDC5L, CDC6, CDC7, CDC73, CDCA2, CDCA3, CDCA4, CDCA5, CDCA7, CDCA7L, CDCA8, CDH1, CDH12, CDH13, CDH15, CDH2, CDH23, CDH24, CDH26, CDH4, CDHR3, CDIN1, CDIP1, CDIPT, CDK1, CDK10, CDK11A, CDK11B, CDK12, CDK13, CDK14, CDK15, CDK16, CDK17, CDK18, CDK19, CDK2, CDK20, CDK2AP1, CDK2AP2, CDK3
CDK4, CDK5, CDK5R1, CDK5R2, CDK5RAP2, CDK5RAP3, CDK6, CDK7, CDK8, CDK9, CDKAL1, CDKL1, CDKL2, CDKL3, CDKL4, CDKL5, CDKN1A, CDKN1B, CDKN1C, CDKN2A, CDKN2AIP, CDKN2AIPNL, CDKN2B, CDKN2C, CDKN2D, CDKN3, CDNF, CDO1, CDPF1, CDR1, CDR2, CDR2L, CDRT15, CDRT15P3, CDS1, CDS2, CDSN, CDT1, CDV3, CDYL, CEBPA, CEBPZ, CECR2, CEFIP, CEL, CELA3A, CELA3B, CELF1, CELF3, CELF4
CELSR2, CEMIP, CEMIP2, CEND1, CENPBD1P, CENPC, CENPE, CENPF, CENPH, CENPI, CENPK, CENPL, CENPM, CENPO, CENPP, CENPQ, CENPT, CENPU, CENPV, CEP104, CEP112, CEP120, CEP126, CEP128, CEP131, CEP135, CEP15, CEP152, CEP162, CEP164, CEP170, CEP170B, CEP19, CEP192, CEP20, CEP250, CEP290, CEP295, CEP295NL, CEP350, CEP41, CEP43, CEP44, CEP55, CEP57, CEP57L1, CEP63, CEP68, CEP70, CEP72
CEP76, CEP78, CEP83, CEP85, CEP85L, CEP89, CEP95, CEP97, CERCAM, CERK, CERKL, CERS1, CERS4, CERT1, CES1, CES2, CES4A, CETN1, CETN2, CETN3, CETP, CFAP100, CFAP119, CFAP141, CFAP157, CFAP161, CFAP184, CFAP20, CFAP206, CFAP210, CFAP251, CFAP263, CFAP298, CFAP299, CFAP300, CFAP36, CFAP410, CFAP418, CFAP43, CFAP44, CFAP45, CFAP46, CFAP52, CFAP53, CFAP57, CFAP58, CFAP65, CFAP69, CFAP73, CFAP74
CFAP77, CFAP91, CFAP97, CFAP97D1, CFB, CFDP1, CFH, CFHR1, CFL1, CFL2, CFLAR, CFTR, CGAS, CGB1, CGB2, CGB7, CGB8, CGN, CGNL1, CGREF1, CGRRF1, CHAC2, CHAD, CHAF1A, CHAF1B, CHAMP1, CHCHD1, CHCHD3, CHCHD6, CHCHD7, CHCT1, CHD1, CHD1L, CHD2, CHD3, CHD4, CHD5, CHD9, CHEK1, CHEK2, CHERP, CHGA, CHGB, CHI3L1, CHI3L2, CHIA, CHIC2, CHID1, CHIT1, CHKA
CHKB, CHLSN, CHM, CHML, CHMP1A, CHMP1B, CHMP2A, CHMP2B, CHMP3, CHMP4A, CHMP4B, CHMP4BP1, CHMP4C, CHMP5, CHMP6, CHMP7, CHN1, CHN2, CHODL, CHORDC1, CHP1, CHP2, CHPF, CHPF2, CHPT1, CHRDL2, CHRM1, CHRNA3, CHRNA4, CHRND, CHST1, CHST10, CHST12, CHST13, CHST14, CHST15, CHST3, CHST6, CHST7, CHST9, CHTF18, CHTOP, CHUK, CHURC1, CIAO1, CIAO2A, CIAO2B, CIAO3, CIAPIN1, CIB1
CIB2, CIB3, CIB4, CIBAR1, CIC, CIDEA, CIDEB, CIDEC, CIITA, CILK1, CIMAP1C, CIMAP1D, CIMAP3, CIMIP1, CIMIP2A, CIP2A, CIPC, CIR1, CIRBP, CIROZ, CISD2, CISH, CIT, CITED1, CITED4, CKAP2, CKAP2L, CKAP4, CKAP5, CKB, CKLF, CKM, CKS1B, CKS2, CLASP1, CLASP2, CLBA1, CLC, CLCA2, CLCC1, CLCF1, CLCN2, CLCN3, CLCN5, CLCN6, CLDN1, CLDN10, CLDN11, CLDN12, CLDN14
CLDN15, CLDN16, CLDN17, CLDN18, CLDN19, CLDN2, CLDN20, CLDN22, CLDN3, CLDN4, CLDN5, CLDN6, CLDN7, CLDN8, CLDN9, CLDND1, CLEC11A, CLEC12A, CLEC16A, CLEC17A, CLEC1B, CLEC3B, CLEC4A, CLEC4C, CLEC4F, CLEC4M, CLEC5A, CLEC7A, CLHC1, CLIC1, CLIC2, CLIC3, CLIC4, CLIC5, CLIC6, CLINT1, CLIP1, CLIP2, CLIP3, CLIP4, CLK1, CLK2, CLK3, CLK4, CLMN, CLMP, CLN3, CLN5, CLN6, CLNK
CLNS1A, CLOCK, CLP1, CLPP, CLPTM1, CLPX, CLSPN, CLTA, CLTB, CLTC, CLTCL1, CLTRN, CLU, CLUAP1, CLUH, CLUHP3, CLVS1, CLVS2, CLYBL, CMA1, CMBL, CMIP, CMKLR2, CMPK1, CMSS1, CMTM1, CMTM4, CMTM5, CMTR1, CMTR2, CMYA5, CNBP, CNDP1, CNDP2, CNEP1R1, CNFN, CNGB1, CNIH1, CNKSR1, CNKSR2, CNKSR3, CNMD, CNN1, CNN2, CNN3, CNNM2, CNNM3, CNNM4, CNOT1, CNOT10
CNOT11, CNOT2, CNOT3, CNOT4, CNOT6, CNOT6L, CNOT7, CNOT8, CNOT9, CNP, CNPY2, CNPY4, CNRIP1, CNST, CNTD1, CNTF, CNTLN, CNTN5, CNTNAP1, CNTNAP3B, CNTRL, CNTROB, COA1, COA6, COA7, COASY, COBL, COBLL1, COCH, COG2, COG3, COG4, COG5, COG6, COL13A1, COL14A1, COL16A1, COL1A1, COL25A1, COL26A1, COL2A1, COL4A2, COL4A3, COL5A1, COL6A1, COL6A2, COL6A5, COL8A1, COL9A1, COL9A2
COL9A3, COLEC10, COLEC12, COLGALT1, COLGALT2, COMMD1, COMMD10, COMMD2, COMMD3, COMMD4, COMMD5, COMMD7, COMMD8, COMMD9, COMT, COMTD1, COP1, COPA, COPB1, COPB2, COPE, COPG1, COPG2, COPRS, COPS2, COPS3, COPS4, COPS5, COPS6, COPS7A, COPS7B, COPS8, COPS9, COPZ1, COPZ2, COQ10A, COQ10B, COQ2, COQ5, COQ8A, COQ9, CORIN, CORO1A, CORO1B, CORO1C, CORO2A, CORO2B, CORO6, CORO7, COTL1
COX10, COX16, COX17, COX19, COX20, COX4I2, COX6B2, CPA4, CPA6, CPAP, CPE, CPEB1, CPEB2, CPEB3, CPEB4, CPED1, CPLANE1, CPLANE2, CPLX1, CPLX2, CPLX4, CPN1, CPNE1, CPNE2, CPNE3, CPNE4, CPNE5, CPNE7, CPNE8, CPNE9, CPOX, CPPED1, CPS1, CPSF2, CPSF4, CPSF6, CPSF7, CPT1B, CPT2, CPTP, CPVL, CPZ, CRABP1, CRABP2, CRACD, CRACR2A, CRACR2B, CRADD, CRAMP1, CRAT
CRB1, CRB3, CRBN, CRCP, CRCT1, CREB1, CREB3, CREB3L1, CREB3L3, CREB5, CREBBP, CREBL2, CREBRF, CREG1, CRELD1, CREM, CRHBP, CRIP1, CRIPT, CRISP3, CRK, CRKL, CRLF2, CRLF3, CRMP1, CRNN, CROCC, CROCCP2, CROT, CRTAC1, CRTAP, CRTC1, CRTC2, CRTC3, CRY1, CRY2, CRYAA, CRYAB, CRYBA1, CRYBB2, CRYBG1, CRYBG3, CRYGC, CRYGD, CRYGS, CRYL1, CRYM, CRYZ, CRYZL1, CSAD
CSAG1, CSAG2, CSDC2, CSDE1, CSE1L, CSF1, CSF1R, CSF2, CSF2RB, CSGALNACT1, CSGALNACT2, CSH1, CSH2, CSK, CSMD1, CSN3, CSNK1A1, CSNK1A1L, CSNK1D, CSNK1E, CSNK1G1, CSNK1G2, CSNK1G3, CSNK2A1, CSNK2A2, CSNK2A3, CSNK2B, CSPG5, CSPP1, CSRNP1, CSRP1, CSRP3, CST11, CST3, CST6, CST7, CSTA, CSTB, CSTF2T, CSTPP1, CT55, CTAG1B, CTAG2, CTBP1, CTBP2, CTBS, CTDNEP1, CTDP1, CTDSPL, CTH
CTIF, CTLA4, CTNNA1, CTNNA2, CTNNA3, CTNNAL1, CTNNB1, CTNNBIP1, CTNNBL1, CTNND1, CTNND2, CTPS1, CTPS2, CTSA, CTSB, CTSC, CTSD, CTSE, CTSF, CTSG, CTSH, CTSK, CTSL, CTSL3P, CTSO, CTSS, CTSV, CTSW, CTSZ, CTTN, CTTNBP2, CTTNBP2NL, CTU1, CTU2, CUBN, CUEDC2, CUL1, CUL2, CUL3, CUL4A, CUL4B, CUL5, CUL7, CUL9, CUSTOS, CUTC, CUZD1, CWC22, CWF19L1, CWF19L2
CX3CL1, CX3CR1, CXADR, CXCL16, CXCR2, CXCR4, CXXC1, CXXC4, CXXC5, CXorf38, CYB561, CYB561A3, CYB5A, CYB5B, CYB5D1, CYB5D2, CYB5R1, CYB5R2, CYB5R3, CYB5R4, CYBRD1, CYCS, CYFIP1, CYFIP2, CYGB, CYLC2, CYLD, CYP19A1, CYP1A1, CYP1A2, CYP1B1, CYP20A1, CYP26A1, CYP26B1, CYP27C1, CYP2A6, CYP2B6, CYP2C8, CYP2U1, CYP3A4, CYP4A11, CYP4B1, CYP4F12, CYP4F2, CYREN, CYRIA, CYRIB, CYS1, CYSRT1, CYSTM1
CYTH1, CYTH2, CYTH3, CYTH4, CYTIP, CZIB, D2CGD1, D2DJS5, D3DUE4, D3DX46, D3DX48, D3DX49, D3YTB5, D4PHA4, D4Q8H0, D6R938, D6R992, D6R9M0, D6R9Q0, D6R9U7, D6R9V8, D6RA23, D6RAA5, D6RAF2, D6RAH7, D6RAM0, D6RBA6, D6RBV3, D6RBW1, D6RC99, D6RD46, D6RDN0, D6RDV5, D6REB3, D6REX3, D6RFH2, D6RG13, D6RGJ2, D6RGK2, D6RHZ6, D6RIU2, D6RJC6, D6RJF9, D6W601, D8L7E9, DAAM1, DAAM2, DAB1, DAB2, DAB2IP
DACH1, DACT1, DACT2, DACT3, DAD1, DAG1, DALRD3, DAO, DAP, DAPK1, DAPK2, DAPK3, DAPL1, DAPP1, DARS1, DARS2, DAW1, DAXX, DAZ1, DAZ3, DAZ4, DAZAP1, DAZL, DBF4B, DBH, DBI, DBN1, DBNDD2, DBNL, DBR1, DCAF1, DCAF10, DCAF11, DCAF12, DCAF12L1, DCAF12L2, DCAF13, DCAF15, DCAF16, DCAF17, DCAF4, DCAF4L1, DCAF4L2, DCAF5, DCAF6, DCAF7, DCAF8, DCAKD, DCBLD2, DCD
DCDC1, DCDC2, DCHS2, DCLK1, DCLK2, DCLK3, DCLRE1B, DCLRE1C, DCN, DCP1A, DCP1B, DCP2, DCPS, DCT, DCTD, DCTN1, DCTN2, DCTN3, DCTN4, DCTN5, DCTN6, DCTPP1, DCUN1D1, DCUN1D2, DCUN1D3, DCUN1D4, DCUN1D5, DCX, DCXR, DDA1, DDAH1, DDAH2, DDB1, DDB2, DDC, DDHD1, DDHD2, DDI1, DDI2, DDIAS, DDIT4, DDIT4L, DDN, DDO, DDOST, DDR2, DDT, DDX1, DDX10, DDX11
DDX17, DDX18, DDX19A, DDX19B, DDX20, DDX21, DDX23, DDX24, DDX25, DDX27, DDX28, DDX31, DDX39A, DDX39B, DDX3X, DDX3Y, DDX4, DDX41, DDX42, DDX43, DDX46, DDX47, DDX49, DDX5, DDX50, DDX51, DDX52, DDX53, DDX54, DDX55, DDX56, DDX59, DDX6, DDX60, DDX60L, DEAF1, DECR1, DECR2, DEDD, DEF6, DEF8, DEFA3, DEFB4A, DENND10, DENND10P1, DENND11, DENND1A, DENND1B, DENND2A, DENND2D